MNXR170119: reaction in the MetaNetX namespace

Reaction: sn-glycerol 3-phosphocholine + H(+) + (11R)-hydroxy-(5Z,8Z,12E,14Z)-eicosatetraenoate = 2-[(11R)-hydroxy-(5Z,8Z,12E,14Z)-eicosatetraenoyl]-sn-glycero-3-phosphocholine + H2O
Mass and charge balanced.

The same reaction in each source database:
- Rhea 53688: 2-[(11R)-hydroxy-(5Z,8Z,12E,14Z)-eicosatetraenoyl]-sn-glycero-3-phosphocholine + H2O = (11R)-hydroxy-(5Z,8Z,12E,14Z)-eicosatetraenoate + sn-glycerol 3-phosphocholine + H(+)
